MNXR130004: alcohol dehydrogenase

Reaction: NADH (MNXM10) + H(+) (MNXM1) + 4,6,6-trimethylbicyclo[3.1.1]hept-3-en-2-one (MNXM88795) = R-(+)-cis-Verbenol (MNXM168967) + NAD(+) (MNXM8)
Mass and charge balanced.
Compounds:
- NADH (MNXM10; chebi:57945), C21H27N7O14P2, charge -2, SMILES NC(=O)C1=CN([C@@H]2O[C@H](COP(=O)([O-])OP(=O)([O-])OC[C@H]3O[C@@H](N4C=NC5=C4N=CN=C5N)[C@H](O)[C@@H]3O)[C@@H](O)[C@H]2O)C=CC1
- H(+) (MNXM1; mnx:PROTON), H, charge 1, SMILES [H+]
- 4,6,6-trimethylbicyclo[3.1.1]hept-3-en-2-one (MNXM88795; chebi:78315), C10H14O, charge 0, SMILES CC1=CC(=O)C2CC1C2(C)C
- R-(+)-cis-Verbenol (MNXM168967; sabiorkM:25780), C10H16O, charge 0, SMILES CC1=C[C@@H](O)[C@@H]2C[C@H]1C2(C)C
- NAD(+) (MNXM8; chebi:57540), C21H26N7O14P2, charge -1, SMILES NC(=O)C1=CC=C[N+]([C@@H]2O[C@H](COP(=O)([O-])OP(=O)([O-])OC[C@H]3O[C@@H](N4C=NC5=C4N=CN=C5N)[C@H](O)[C@@H]3O)[C@@H](O)[C@H]2O)=C1
EC numbers: 1.1.1.1 (alcohol dehydrogenase)

The same reaction in each source database:
- SABIO-RK 10748: NAD+ + R-(+)-cis-Verbenol = NADH + H+ + Verbenone
